# 2-C-methyl-D-erythritol 2,4-cyclodiphosphate synthase (ispF, PA3627); also called MECDP-synthase, MECPS

Organism: Pseudomonas aeruginosa PAO1
General function: Involved in 2-C-methyl-D-erythritol 2,4-cyclodiphosphate synthase activity
Specific function: Converts 4-diphosphocytidyl-2-C-methyl-D-erythritol 2- phosphate into 2-C-methyl-D-erythritol 2,4-cyclodiphosphate (MECDP) and CMP. Also converts 4-diphosphocytidyl-2-C-methyl-D- erythritol into 2-C-methyl-D-erythritol 3,4-cyclophosphate and CMP

## Reactions
2-phospho-4-(cytidine 5'-diphospho)-2-C-methyl-D-erythritol + 2-Phospho-4-(cytidine 5'-diphospho)-2-C-methyl-D-erythritol => Cytidine monophosphate + 2-C-Methyl-D-erythritol-2,4-cyclodiphosphate
2-Phospho-4-(cytidine 5'-diphospho)-2-C-methyl-D-erythritol => 2-C-Methyl-D-erythritol 2,4-cyclodiphosphate + Cytidine monophosphate

## Metabolites
2-C-Methyl-D-erythritol 2,4-cyclodiphosphate; 2-C-Methyl-D-erythritol-2,4-cyclodiphosphate; 2-Phospho-4-(cytidine 5'-diphospho)-2-C-methyl-D-erythritol; Cytidine monophosphate

## Gene Ontology
Function: 2-C-methyl-D-erythritol 2,4-cyclodiphosphate synthase activity; catalytic activity; lyase activity; phosphorus-oxygen lyase activity
Process: cellular lipid metabolic process; isoprenoid metabolic process; lipid metabolic process; metabolic process; primary metabolic process; terpenoid biosynthetic process; terpenoid metabolic process